Pathway figure: Rate of aerobic glycolysis is a pivotal regulator of tumor progression
Paper: The rate of aerobic glycolysis is a pivotal regulator of tumor progression. Mohammad Erfan Zare, et al. J Diabetes Metab Disord. 2021 Jun;20(1):523-531. PMC8212265, F6

Caption: Effect of different rates of Warburg effect on tumor features. (Upper part) shows Warburg phenomenon cancer cells in different rates of aerobic glycolysis. In Warburg phenomenon tumor cells, mitochondria are inactive due to defects in their functions. So, in order to generate sufficient energy, they must uptake glucose with the highest possible rate and generate pyruvate/lactate through aerobic glycolysis pathway in normal glucose (or normoxia) condition. The high concentration of pyruvate leads to a decrease of PHD enzyme activity and consequently HIF-1α stabilization and increase in its transcription activity of tumor invasion genes like VEGF. In other hand, due to these cells uptake the glucose and generate pyruvate/lactate with the highest possible rate, inducing conditions like HG and hypoxia could not significant affect them in regard to Warburg effect. When they expose to 2-DG, as a glucose analog, they uptake vast 2-DG molecules leads to inhibit aerobic glycolysis pathway dramatically. Diminishing pyruvate leads to increase of PHD enzyme activity and consequently HIF-1α degradation and tumor regression. (Lower part) shows oxidative cancer cells in different rates of aerobic glycolysis. In oxidative tumor cells, mitochondria are active and so, the most energy is generated through oxidative phosphorylation. However, this amount of accumulated pyruvate leads to a minuscule decrease of PHD activity and consequently HIF-1α stabilization (as well as other pathways in tumor cells for HIF-1α stabilization). In contrast, in inducing conditions like HG and hypoxia, these cells show Warburg phenomenon through increasing of glucose uptake, inactivation of mitochondria and increase rate of aerobic glycolysis with high production of pyruvate/lactate. Like Warburg phenomenon tumor cells, the high concentration of pyruvate leads to decrease of PHD enzyme activity and consequently HIF-1α stabilization. Regarding 2-DG condition, oxidative tumor cells, in compare to Warburg phenomenon tumor cells, have lower rate of glucose uptake. So, oxidative tumor cells are lowery affected by 2-DG
